Organism: Mus musculus

Ligands in cell-cell communication lists:
1. Wnt1 (Proto-oncogene Wnt-1): listed by CellChatDB v2, LIANA mouse consensus; WNT signalling; secreted signaling; KEGG: mmu04310; PMID 23209147
2. Wnt10a (Protein Wnt-10a): listed by CellChatDB v2, LIANA mouse consensus; WNT signalling; secreted signaling; KEGG: mmu04310; PMID 23209147
3. Wnt10b (Protein Wnt-10b): listed by CellChatDB v2, LIANA mouse consensus; WNT signalling; secreted signaling; KEGG: mmu04310; PMID 23209147
4. Wnt16 (Protein Wnt-16): listed by CellChatDB v2, LIANA mouse consensus; WNT signalling; secreted signaling; KEGG: mmu04310; PMID 23209147
5. Wnt2 (Protein Wnt-2): listed by CellChatDB v2, LIANA mouse consensus; WNT signalling; secreted signaling; KEGG: mmu04310; PMID 23209147
6. Wnt2b (Protein Wnt-2b): listed by CellChatDB v2, LIANA mouse consensus; WNT signalling; secreted signaling; KEGG: mmu04310; PMID 23209147
7. Wnt3 (Proto-oncogene Wnt-3): listed by CellChatDB v2, LIANA mouse consensus; WNT signalling; secreted signaling; KEGG: mmu04310; PMID 23209147
8. Wnt3a (Protein Wnt-3a): listed by CellChatDB v2, LIANA mouse consensus; WNT signalling; secreted signaling; KEGG: mmu04310; PMID 23209147
9. Wnt4 (Protein Wnt-4): listed by CellChatDB v2, LIANA mouse consensus; WNT signalling; secreted signaling; KEGG: mmu04310; PMID 23209147
10. Wnt6 (Protein Wnt-6): listed by CellChatDB v2, LIANA mouse consensus; WNT signalling; secreted signaling; KEGG: mmu04310; PMID 23209147
11. Wnt7a (Protein Wnt-7a): listed by CellChatDB v2, LIANA mouse consensus; WNT signalling; secreted signaling; KEGG: mmu04310; PMID 23209147
12. Wnt7b (Protein Wnt-7b): listed by CellChatDB v2, LIANA mouse consensus; WNT signalling; secreted signaling; KEGG: mmu04310; PMID 23209147
13. Wnt8a (Protein Wnt-8a): listed by CellChatDB v2, LIANA mouse consensus; WNT signalling; secreted signaling; KEGG: mmu04310; PMID 23209147
14. Wnt8b (Protein Wnt-8b): listed by CellChatDB v2, LIANA mouse consensus; WNT signalling; secreted signaling; KEGG: mmu04310; PMID 23209147
15. Wnt9a (Protein Wnt-9a): listed by CellChatDB v2, LIANA mouse consensus; WNT signalling; secreted signaling; KEGG: mmu04310; PMID 23209147
16. Wnt9b (Protein Wnt-9b): listed by CellChatDB v2, LIANA mouse consensus; WNT signalling; secreted signaling; KEGG: mmu04310; PMID 23209147
17. Wnt5b (Protein Wnt-5b): listed by LIANA mouse consensus

Receptor: Fzd10+Lrp5